Pathway: urea degradation
Organism: Corynebacterium glutamicum (strain ATCC 13032 / DSM 20300 / JCM 1318 / BCRC 11384 / CCUG 27702 / LMG 3730 / NBRC 12168 / NCIMB 10025 / NRRL B-2784 / 534)

Class: Nitrogen metabolism

Sub-pathway: CO(2) and NH(3) from urea (urease route)
Step 1 of 1: Urease subunit gamma, gene ureA (Cgl0084), UniProt Q9RHM6, EC 3.5.1.5
  urea + 2 H2O + H(+) = hydrogencarbonate + 2 NH4(+) [RHEA:20557]
  Location: Cytoplasm
  Evidence for the pathway: by sequence model
Step 1 of 1: Urease subunit beta, gene ureB (Cgl0085), UniProt Q79VJ4, EC 3.5.1.5
  urea + 2 H2O + H(+) = hydrogencarbonate + 2 NH4(+) [RHEA:20557]
  Location: Cytoplasm
  Evidence for the pathway: by sequence model
Step 1 of 1: Urease subunit alpha, gene ureC (Cgl0086), UniProt Q79VJ3, EC 3.5.1.5
  urea + 2 H2O + H(+) = hydrogencarbonate + 2 NH4(+) [RHEA:20557]
  Cofactors: Ni cation
  Location: Cytoplasm
  Evidence for the pathway: by sequence model
